manganese(III)-tetrakis(4-benzoic acid)porphyrin
Gallus gallus, Comparative Toxicogenomics Database, MeSH C097284

Interactions in context:
- manganese(III)-tetrakis(4-benzoic acid)porphyrin inhibits the reaction [Staurosporine results in increased activity of CASP3 protein] (PMID 14642398)

Effects on cell and tissue processes:
- manganese(III)-tetrakis(4-benzoic acid)porphyrin inhibits the reaction [Staurosporine results in increased positive regulation of reactive oxygen species biosynthetic process], in Retinal Neurons, Cells, Cultured (PMID 14642398)
